ASPH: innate immunity interactions
Curated in InnateDB. Organism: Homo sapiens.

- ASNA1 interacts with ASPH (physical association). two hybrid, PMID 25416956